MNXR136848: dicarboxylate acyl-coa dehydrogenase (c8:0)

Reaction: FADH2 (MNXM1105762) + trans-7-carboxyhept-2-enoyl-coa (MNXM13095) = FAD (MNXM1364149) + 7-carboxyheptanoyl-coa (MNXM8207)
Not balanced or not checked.

The same reaction in each source database:
- ModelSEED rxn12261 (dicarboxylate acyl-coa dehydrogenase (c8:0); C8:0-CARBOXYCOA-DEHYDROGENASE-RXN): FAD + 2 H+ + 7-carboxyheptanoyl-coa = FADH2 + trans-7-carboxyhept-2-enoyl-coa
